Organism: Homo sapiens
Type: enzyme
General function: Involved in sugar binding
Specific function: Has lysophospholipase activity.
Domains: Gal-bind_lectin (PF00337)

Reactions:
2-lysophosphatidylcholine + Water = Glycerophosphocholine + a carboxylate (experimental data)

Associated metabolites:
Glycerophosphocholine; Tridecanoic acid; Myristic acid; Palmitic acid; Heptadecanoyl CoA; Stearic acid; Arachidonic acid; Arachidic acid; Heptadecanoic acid; Pentadecanoic acid; Water

Gene Ontology:
Biological process: phospholipid metabolic process; lipid catabolic process
Function: carbohydrate binding; binding; sugar binding
Molecular function: lysophospholipase activity; carbohydrate binding; carboxylesterase activity

References:
PMID 15489334, PMID 10527825, PMID 6856484, PMID 11742106

Protein: Galactoside-binding soluble lectin 13 (gene LGALS13, UniProt Q9UHV8, HMDBP00064, locus 19q13.1); also called Gal-13, Galectin-13, PP13, Placental protein 13, Placental tissue protein 13